Reaction: diphosphate (MNXM11) + 4-hydroxy-3-(all-trans-decaprenyl)benzoate (MNXM733937) = 4-hydroxybenzoate (MNXM164) + all-trans-hexaprenyl diphosphate (MNXM726465)
Not balanced or not checked.
Compounds:
- diphosphate (MNXM11; chebi:33019), HO7P2, charge -3, SMILES [H]OP(=O)([O-])OP(=O)([O-])[O-]
- 4-hydroxy-3-(all-trans-decaprenyl)benzoate (MNXM733937; chebi:84503), C57H85O3, charge -1, SMILES CC(C)=CCC/C(C)=C/CC/C(C)=C/CC/C(C)=C/CC/C(C)=C/CC/C(C)=C/CC/C(C)=C/CC/C(C)=C/CC/C(C)=C/CC/C(C)=C/CC1=CC(C(=O)[O-])=CC=C1O
- 4-hydroxybenzoate (MNXM164; chebi:17879), C7H5O3, charge -1, SMILES O=C([O-])C1=CC=C(O)C=C1
- all-trans-hexaprenyl diphosphate (MNXM726465; chebi:58179), C30H49O7P2, charge -3, SMILES CC(C)=CCC/C(C)=C/CC/C(C)=C/CC/C(C)=C/CC/C(C)=C/CC/C(C)=C/COP(=O)([O-])OP(=O)([O-])[O-]

The same reaction in each source database:
- BiGG: 3 Hexaprenyl 4 hydroxybenzoate C37H53O3 + Diphosphate = 4-Hydroxybenzoate + All trans Hexaprenyl diphosphate C30H49O7P2

Names: Hydroxybenzoate octaprenyltransferase mitochondrial; 4-hydroxybenzoate polyprenyltransferase
EC numbers: 2.5.1.39 (4-hydroxybenzoate polyprenyltransferase)
Source identifiers: BiGG HBZOPT6m
MetaNetX MNXR145175
